Reaction: H2O2 + Reactive black 5 <-> 2 H2O + Oxidized reactive black 5 (SABIO-RK)
MetaNetX Reaction: MNXR172105

Amycolatopsis sp.: versatile peroxidase (EC 1.11.1.16).
  - Reactive black 5 + H2O2 => H2O + Oxidized reactive black 5; rate law Michaelis-Menten; recombinant; pH 4.5, 25 °C; concentration(H2O2) 0.0005 M, Km(Reactive black 5) 2.4e-06 ± 1e-07 M, concentration(Reactive black 5) 1e-06 to 1.6e-05 M, concentration(unknown compound) 8.4e-08 M, kcat/Km(Reactive black 5) 1.6e+05 ± 1e+04 M^-1 s^-1, kcat 0.38 ± 0.01 s^-1
Bjerkandera adusta: versatile peroxidase (EC 1.11.1.16). Source: A study on reducing substrates of manganese-oxidizing peroxidases from Pleurotus eryngii and Bjerkandera adusta (PMID 9654123).
  - H2O2 + Reactive black 5 => H2O + Oxidized reactive black 5; rate law Michaelis-Menten; pH 3.5; Km(Reactive black 5) 6e-06 M, Vmax 0.0001 mol s^-1 g^-1, concentration(H2O2) 0.0001 M
  - H2O2 + Reactive black 5 => H2O + Oxidized reactive black 5; inhibited by Mn2+; rate law Noncompetitive inhibition; pH 3.5; concentration(H2O2) 0.0001 M, concentration(Mn2+) 0 to 0.001 M, Ki(Mn2+) 0.0005 to 0.0006 M
Pleurotus eryngii: versatile peroxidase (EC 1.11.1.16).
  - H2O2 + Reactive black 5 => H2O + Oxidized reactive black 5; rate law Michaelis-Menten; pH 3; kcat 5 s^-1, Km(Reactive black 5) 2e-06 M, concentration(H2O2) 0.0001 M
Pleurotus eryngii: versatile peroxidase (EC 1.11.1.16), vpl2 (O94753). Source: NMR study of manganese(II) binding by a new versatile peroxidase from the white-rot fungus Pleurotus eryngii (PMID 12884090).
  - H2O2 + Reactive black 5 => Oxidized reactive black 5 + H2O; rate law Michaelis-Menten; recombinant; pH 3.5, 22 °C; Km(Reactive black 5) 1.7e-06 ± 2e-07 M, kcat/Km(Reactive black 5) 1.7e+06 ± 1e+05 M^-1 s^-1, concentration(Reactive black 5) 0 to 0.0001 M, concentration(H2O2) 0.0001 M, kcat 2.9 ± 0.1 s^-1
  - H2O2 + Reactive black 5 => H2O + Oxidized reactive black 5
Pleurotus eryngii: versatile peroxidase (EC 1.11.1.16), vpl2 (O94753). Source: A study on reducing substrates of manganese-oxidizing peroxidases from Pleurotus eryngii and Bjerkandera adusta (PMID 9654123).
  - Reactive black 5 + H2O2 => Oxidized reactive black 5 + H2O; rate law Michaelis-Menten; pH 3.5; Km(Reactive black 5) 4e-06 M, concentration(H2O2) 0.0001 M, Vmax 8.333e-05 mol s^-1 g^-1
  - Reactive black 5 + H2O2 => Oxidized reactive black 5 + H2O; inhibited by Mn2+; rate law Noncompetitive inhibition; pH 3.5; concentration(H2O2) 0.0001 M, Ki(Mn2+) 0.0005 to 0.0006 M, concentration(Mn2+) 0 to 0.001 M